MNXR149436: L-serine ammonia-lyase

Reaction: NH4(+) (MNXM729302) + a 2-oxo acid = alpha-Amino acid (MNXM735846)
Not balanced or not checked.
EC numbers: 4.3.1.17 (L-serine ammonia-lyase); 4.3.1.18 (D-serine ammonia-lyase); 4.3.1.19 (threonine ammonia-lyase); 4.3.1.20 (erythro-3-hydroxy-L-aspartate ammonia-lyase)

The same reaction in each source database:
- KEGG R06131: alpha-Amino acid <=> 2-Oxo acid + Ammonia
